A KEGG ortholog group

[Pathways]
RNA degradation (map03018)

[Diseases]
Intellectual developmental disorder with speech delay and dysmorphic facies (H02700)

[Functional classification]
KEGG Orthology (KO) > Brite Hierarchies > Protein families: genetic information processing > Messenger RNA biogenesis
Messenger RNA biogenesis > Eukaryotic type > mRNA surveillance and transport factors > mRNA cycle factors > P-body specific factors
Messenger RNA biogenesis > Eukaryotic type > mRNA degradation factors > 3'-5' decay > Ccr4-NOT complex

Name of this ortholog: CCR4-NOT transcription complex subunit 3
KEGG ortholog K12580
Symbol: CNOT3, NOT3

[Genes in model organisms]
Homo sapiens (human): CNOT3
Mus musculus (house mouse): Cnot3
Drosophila melanogaster (fruit fly): Not3
Caenorhabditis elegans (nematode): ntl-3
Saccharomyces cerevisiae (budding yeast): NOT3, NOT5
Arabidopsis thaliana (thale cress): AT5G18230
Rattus norvegicus (rat): Cnot3
Danio rerio (zebrafish): cnot3b, cnot3a
Schizosaccharomyces pombe (fission yeast): not3
Oryza sativa japonica (Japanese rice): 4333598

[References]
Takahashi A et al. Involvement of CNOT3 in mitotic progression through inhibition of MAD1 expression. Biochem Biophys Res Commun 419:268-73 (2012) doi:10.1016/j.bbrc.2012.02.007
